MNXR133938: phosphoglycerate kinase

Reaction: Glycerate 1-(gamma-S),3-bisphosphate (MNXM167855) + ADP (MNXM40333) = (2R)-3-phosphoglycerate (MNXM727604) + adenosine 5'-[gamma-thio]triphosphate (MNXM735488)
Not balanced or not checked.
Compounds:
- Glycerate 1-(gamma-S),3-bisphosphate (MNXM167855; sabiorkM:27517)
- ADP (MNXM40333; chebi:456216), C10H12N5O10P2, charge -3, SMILES NC1=NC=NC2=C1N=CN2[C@@H]1O[C@H](COP(=O)([O-])OP(=O)([O-])[O-])[C@@H](O)[C@H]1O
- (2R)-3-phosphoglycerate (MNXM727604; chebi:58272), C3H4O7P, charge -3, SMILES O=C([O-])[C@H](O)COP(=O)([O-])[O-]
- adenosine 5'-[gamma-thio]triphosphate (MNXM735488; chebi:27575), C10H16N5O12P3S, charge 0, SMILES NC1=NC=NC2=C1N=CN2[C@@H]1O[C@H](COP(=O)(O)OP(=O)(O)OP(O)(O)=S)[C@@H](O)[C@H]1O
EC numbers: 2.7.2.3 (phosphoglycerate kinase)

The same reaction in each source database:
- SABIO-RK 9720: Glycerate 3-phosphate + Adenosine 5-O-(3-thiotriphosphate) = ADP + Glycerate 1-(gamma-S),3-bisphosphate
